MNXR161596: Phospholipid: diacylglycerol acyltransferase (14:0/20:5(5Z,8Z,11Z,14Z,17Z)/20:4(5Z,8Z,11Z,14Z))

Reaction: 1,2-Diacyl-sn-glycerol(14:0/20:5(5Z,8Z,11Z,14Z,17Z)) (MNXM1091508) + Phosphatidylcholine(14:0/20:4(5Z,8Z,11Z,14Z)) (MNXM1093713) = 1-14:0-2-lysophosphatidylcholine (MNXM1091648) + Triacylglycerol (14:0/20:5(5Z,8Z,11Z,14Z,17Z)/20:4(5Z,8Z,11Z,14Z)) (MNXM1094168)
Not balanced or not checked.
Compounds:
- 1,2-Diacyl-sn-glycerol(14:0/20:5(5Z,8Z,11Z,14Z,17Z)) (MNXM1091508; biggM:12dgr140205n3)
- Phosphatidylcholine(14:0/20:4(5Z,8Z,11Z,14Z)) (MNXM1093713; biggM:pc140204n6)
- 1-14:0-2-lysophosphatidylcholine (MNXM1091648; biggM:1agpc140)
- Triacylglycerol (14:0/20:5(5Z,8Z,11Z,14Z,17Z)/20:4(5Z,8Z,11Z,14Z)) (MNXM1094168; biggM:tag140205n3204n6)

The same reaction in each source database:
- BiGG PLDAGAT_MYRS_EPA_ARA_PC_1_c (Phospholipid: diacylglycerol acyltransferase (14:0/20:5(5Z,8Z,11Z,14Z,17Z)/20:4(5Z,8Z,11Z,14Z))): 1-14:0-2-lysophosphatidylcholine + Triacylglycerol (14:0/20:5(5Z,8Z,11Z,14Z,17Z)/20:4(5Z,8Z,11Z,14Z)) = 1,2-Diacyl-sn-glycerol(14:0/20:5(5Z,8Z,11Z,14Z,17Z)) + Phosphatidylcholine(14:0/20:4(5Z,8Z,11Z,14Z))
